alpha-L-Col-(1->2)-beta-D-Gal-(1->3)-beta-D-GlcNAc-(1->3)-alpha-D-Gal-(1->3)-GalNAc-PP-Und (cpd47349) in ModelSEED biochemistry

formula C89H146N2O30P2, charge -2, mass 1786.075; SMILES CC(=O)N[C@H]1[C@@H](OP(=O)([O-])OP(=O)([O-])OC/C=C(/C)CC/C=C(/C)CC/C=C(/C)CC/C=C(/C)CC/C=C(/C)CC/C=C(/C)CC/C=C(/C)CC/C=C(/C)CC/C=C(\C)CC/C=C(\C)CCC=C(C)C)O[C@H](CO)[C@H](O)[C@@H]1O[C@H]1O[C@H](CO)[C@H](O)[C@H](O[C@@H]2O[C@H](CO)[C@@H](O)[C@H](O[C@@H]3O[C@H](CO)[C@H](O)[C@H](O)[C@H]3O[C@@H]3O[C@@H](C)[C@@H](O)C[C@@H]3O)[C@H]2NC(C)=O)[C@H]1O; InChIKey DPFFOPRWUCRRDI-AJJYYTRQSA-L

Synonyms: beta-D-galactosyl-(1->3)-N-acetyl-beta-D-glucosaminyl-(1->3)-alpha-D-galactosyl-(1->3)-N-acetyl-alpha-D-galactosamine-diphospho-ditrans,octacis-undecaprenol

MetaCyc CPD-23829

Formed in:
- GDP-L-colitose + beta-D-galactosyl-[1->3]-N-acetyl-beta-D-glucosaminyl-[1->3]-alpha-D-galactosyl-[1->3]-N-acetyl-D-galactosamine <=> GDP + H+ + alpha-L-Col-(1->2)-beta-D-Gal-(1->3)-beta-D-GlcNAc-(1->3)-alpha-D-Gal-(1->3)-GalNAc-PP-Und (rxn59103)
- H+ [outside] + alpha-L-Col-(1->2)-beta-D-Gal-(1->3)-beta-D-GlcNAc-(1->3)-alpha-D-Gal-(1->3)-GalNAc-PP-Und [inside] <=> H+ [inside] + alpha-L-Col-(1->2)-beta-D-Gal-(1->3)-beta-D-GlcNAc-(1->3)-alpha-D-Gal-(1->3)-GalNAc-PP-Und [outside] (rxn59346)
Consumed in:
- 2 alpha-L-Col-(1->2)-beta-D-Gal-(1->3)-beta-D-GlcNAc-(1->3)-alpha-D-Gal-(1->3)-GalNAc-PP-Und <=> H+ + Bactoprenyl diphosphate + Escherichia coli serotype O:55/Salmonella enterica serotype O:50 O antigen (rxn57451)